MNXR205950: reaction in the MetaNetX namespace

Reaction: PMF (MNXM01) [side 1] + Leucyl-Tyrosyl-Tyrosine (MNXM1560661) [side 1] = PMF (MNXM01) [side 2] + Leucyl-Tyrosyl-Tyrosine (MNXM1560661) [side 2]
Mass and charge balanced. Transport between compartments.

The same reaction in each source database:
- VMH LEUTYRTYRt: h [extracellular] + Leucyl-Tyrosyl-Tyrosine [extracellular] => h [cytosol] + Leucyl-Tyrosyl-Tyrosine [cytosol]
